MNXR150797: 8-O-methylsterigmatocystin,[reduced NADPH---hemoprotein reductase]:oxygen oxidoreductase (aflatoxin-B forming)

Reaction: CO2 + 2 [Oxidized NADPH---hemoprotein reductase] + methanol + aflatoxin B1 + H2O = 8-O-methylsterigmatocystin + 2 [Reduced NADPH---hemoprotein reductase] + 2 O2
Not balanced or not checked.
Compounds:
- CO2 (MNXM13; chebi:16526), CO2, charge 0, SMILES O=C=O
- [Oxidized NADPH---hemoprotein reductase] (MNXM729103; keggC:C03161)
- methanol (MNXM729799; chebi:17790), CH4O, charge 0, SMILES [H]OC([H])([H])[H]
- aflatoxin B1 (MNXM735258; chebi:2504), C17H12O6, charge 0, SMILES COC1=C2C3=C(C(=O)CC3)C(=O)OC2=C2C(=C1)O[C@H]1OC=C[C@@H]21
- H2O (WATER; mnx:WATER), H2O, charge 0, SMILES [H]O[H]
- 8-O-methylsterigmatocystin (MNXM3522; chebi:18171), C19H14O6, charge 0, SMILES COC1=C2C(=O)C3=C(OC)C=C4O[C@H]5OC=C[C@H]5C4=C3OC2=CC=C1
- [Reduced NADPH---hemoprotein reductase] (MNXM728239; keggC:C03024)
- O2 (MNXM735438; chebi:15379), O2, charge 0, SMILES O=O
EC numbers: 1.14.14.117 (aflatoxin B synthase)

The same reaction in each source database:
- KEGG R10319 (8-O-methylsterigmatocystin,[reduced NADPH---hemoprotein reductase]:oxygen oxidoreductase (aflatoxin-B forming)): O-Methylsterigmatocystin + 2 [Reduced NADPH---hemoprotein reductase] + 2 Oxygen <=> Aflatoxin B1 + 2 [Oxidized NADPH---hemoprotein reductase] + H2O + Methanol + CO2
